The Hepadnaviral S Fusion Protein (HBV-S Protein) Family (TC 1.G.6)
============================================================

Transporter Classification Database family. Class 1: Channels/Pores; subclass 1.G: Viral Fusion Pores.

White et al. (2008) noted that the S protein of hepatitis B virus (HBV) (226 aas and 4-5 TMSs) may mediate viral envelope-cell membrane fusion. Proteolytic processing within the S protein during virus entry may be required (Glebe and Urban 2007). The pre-S region of the viral large envelope protein is required for binding to the duck cell surface gp180 glycoprotein (Kuroki et al. 1994). Maenz et al. (2007) observed that HBV, which exhibits narrow host range specificity mediates this specificity by a means of a domain of the large surface protein, designated L. For duck hepatitis B virus, it has been shown that the pre-S domain of L binds to carboxypeptidase D, a cellular receptor present in many species on a wide variety of cell types. Nonetheless, only hepatocytes become infected. A putative fusogenic region within the amino-terminal end of the small surface protein may participate in viral entry and constitute one of the determinants of the host range of the virus (Maenz et al. 2007).